ZNF512B: innate immunity interactions
Curated in InnateDB. Organism: Homo sapiens.

- ZNF512B physically associates with SMAD1 (physical association). two hybrid, PMID 15231748